CSMD2: innate immunity interactions
Curated in InnateDB. Organism: Homo sapiens.

- PLCG1 interacts with CSMD2 (physical association). peptide array, PMID 17474147